# References for The Click-Tambjamine Anionophore Carrier (CTAC) Family (TC 2.B.118)

Alonso-Carrillo, D., A. Arias-Betancur, I. Carreira-Barral, P. Fontova, V. Soto-Cerrato, M. García-Valverde, R. Pérez-Tomás, and R. Quesada. (2023). Small molecule anion carriers facilitate lactate transport in model liposomes and cells. iScience 26: 107898.